Putative osmoprotectant uptake system permease protein yehW (yehW, b2128, UniProt P33359)

Organism: Escherichia coli K-12 MG1655
Location: Cell inner membrane; Multi-pass membrane protein
General function: Involved in transporter activity
Specific function: May be part of an ABC transporter complex involved in uptake of osmoprotectant molecules. Probably responsible for the translocation of the substrate across the membrane

Metabolites
Adenosine triphosphate; ADP; Betaine; Choline; Hydrogen ion; Phosphate; Water

Gene Ontology
Component: cell part; membrane
Function: transporter activity
Process: establishment of localization; transport

References
PMID 9278503, PMID 15251200, PMID 15919996, PMID 16738553